Pathway figure: Gut health: The results of microbial and mucosal immune interactions in pigs
Paper: Gut health: The results of microbial and mucosal immune interactions in pigs. Jie Peng, et al. Anim Nutr. 2021 Jun;7(2):282-294. PMC8245825, F2

Caption: Effect of intestinal microorganisms on the mucosal immune system. MAMP = microbe-associated molecular pattern; LPS = lipopolysaccharide. Intestinal microbial signals such as flagellin can promote the secretion of the antibacterial protein regenerating islet-derived III (RegIII)γ by intestinal epithelial cells through activation of the toll-like receptors myeloid differentiation primary response 88 (TLR-MyD88) signaling pathway. This promotes the repair of damaged intestinal epithelial cells. Segmented filamentous bacteria (SFB) can induce the expression of serum amyloid A (SAA) in the small intestine, thus promoting the differentiation of Th17 cells. In addition, SFB can induce intestinal innate lymphoid cell 3 (ILC3) to produce interleukin (IL)-22, induce epithelial expression of SAA, and promote the expression of IL-17 in Th17 cells. B. fragilis and Clostridial spp. Can induce regulatory T cells (Treg) differentiation. Butyrate, the product of bacteria fermentation of dietary fiber, induces the expression of IL-18 in intestinal epithelial cells (IEC) through G protein-coupled receptor 109 A (GPR109A) signaling. In addition, butyric acid can also promote the anti-inflammatory properties of colon dendritic cells through GPR109A signaling, enabling them to induce the differentiation of Treg cells and IL-10-producing CD4+ T cell cells.
